(R)-3-Hydroxydodecanoyl-CoA (cpd16756) in ModelSEED biochemistry

formula C33H54N7O18P3S, charge -4, mass 961.0

BiGG R_3hddcoa

Formed in:
- CoA + H+ + D-3-Hydroxydodecanoyl-[acp] <=> ACP + (R)-3-Hydroxydodecanoyl-CoA (rxn12753)
- CoA + C12:0-Medium-chain length Polyhydroxyalkanoate. <=> Medium-chain length Polyhydroxyalkanoate growing. + (R)-3-Hydroxydodecanoyl-CoA (rxn12760)
- NADPH + H+ + 3-Oxododecanoyl-CoA <=> NADP + (R)-3-Hydroxydodecanoyl-CoA (rxn12768, EC 1.1.1.36)